SynGO synapse annotation of Septin11
GO-CAM causal activity model. Organism: Rattus norvegicus.
Rationale: Fig1: Septin 11 migrates with the "type II" PSD fraction in cellular fractionation experiments that is also positive for gephyrin, but negative for PSD-95, suggesting these are GABAergic PSDs. This is verified by confocal microscopy in Fig3, where colocalization of septin 11 with GAD terminals is observed (54±4%), more then with vGlut1 synapses (25±2%; numbers from text p17257). Similar numbers are found in cerebellum (Fig3O-S). This is further verified by 2 methods of immunoEM (pre- and post-embedding; Fig4) in the cerebellum where Septin 11 is found in the dendrite an spine neck of synapses (Fig4A-G and 4J-K), and in the spine and PSD-area of some type II symmetric synapses (Fig4H-I ). Labelling on was absent on the presynaptic side or in axons (text p17258).. Experimental description: M&M:"Three- month-old Sprague-Dawley male rats were used in these and other fractionation experiments." And supplementary info:"Light microscopy Immunocytochemistry of rat brain sections- Briefly, rats from different ages were..." "Preembedding electron microscopy (EM) immunocytochemistry- Briefly, 45 day old rats were anesthetized as described"
Gene products: Septin11

Annotated activities:
1. activity of Septin11 [PMID 19380581]
   occurs in: postsynaptic specialization of symmetric synapse (part of GABA-ergic synapse (part of cerebellum)) [PMID 19380581]